Transcription factor: Hoxb3 (homeobox B3)
Species: Mus musculus
Database: TRRUST v2
Content: regulatory links found by sentence-based text mining and checked by hand

Repressed targets (1):
- Hoxb1 (homeobox B1): PMID 21320481
